Caption: The tryptophan-kynurenine pathway and autoimmune. Trp can be metabolized to Kyn by IDO, and eventually lead to the generation of the NAD+ and the activation of mTOR. Therapeutic intervention with NAC reverses the accumulation of Kyn and the activation of mTOR, and induces autophagy and restores Treg functions. TNF-α, tumor necrosis factor-α; IFN-γ, interferon-γ; IDO, indoleamine-pyrrole 2,3-dioxygenase; NAC, N-acetylcysteine; NAD+, nicotinamide adenine dinucleotide; CTLA-4, cytotoxic T-lymphocyte-associated protein 4.
Paper: Metabolism Characteristics of Th17 and Regulatory T Cells in Autoimmune Diseases. Yan Qin, et al. Front Immunol. 2022;13:828191. PMC8913504, F5
Pathway figure: Metabolism Characteristics of Th17 and Regulatory T Cells in Autoimmune Diseases
